fluor-folpet
Rattus norvegicus, Comparative Toxicogenomics Database, MeSH C098842

Fluor-folpet results in decreased expression of protein:
- CHE (PMID 8717224)
